Class: enzyme

Ligands:
K11777 (inhibitor, inhibition; pKi 5.5; human; PMID 33787221)
LHVS (inhibitor, inhibition; pIC50 5.9; human; PMID 17535802)
VBY-825 (inhibitor, inhibition; pKi 9.5; human; PMID 20447439)
Z-Arg-Leu-Val-Agly-Ile-Val-OMe (inhibitor, inhibition; pKi 10.1; human; PMID 12213061)
compound 1 [PMID: 40415551] (inhibitor, inhibition; pIC50 6.4; human; PMID 40415551)
poststatin (inhibitor, inhibition; human; PMID 8931723)

Target: cathepsin B
Family: C1: Papain
Genes: human CTSB; mouse Ctsb; rat Ctsb